Regulated entity: PRDM14
Type: protein
Organism: Homo sapiens
Identifier: Q9GZV8
Protein name: PR domain zinc finger protein 14

Curated causal relations that act on it:
- SOX17/POU5F1 (complex: POU5F1, SOX17) increases the expression of PRDM14 by transcriptional regulation.
  Evidence (PMID 31583686): Both SOX2 and SOX17 are able to partner with OCT4 and, as a consequence, recognize and bind specific binding motifs.6, 7 In human and mouse ESCs, SOX2/OCT4 bind to canonical motifs (CTTTGTCATGCAAAT-like), which are composite SOX (CATTGTC-like) and OCT (ATGCAAAT-like) motifs This way SOX17 and SOX2 regulate a common set of pluripotency and GC-related genes (PRDM14, DPPA4, TDGF1, NANOG, LIN28A, TRIM71, OTX2, PIM2) (Fig. 6). Additionally, in TCam-2 cells SOX17 binds to compressed motifs or SOX motifs (not bound by SOX2 in ECs), thereby regulating the PGC specifiers PRDM1 and TFAP2C, the GC-related genes NANOS3 and BMP7 and the cancer-related genes MYC and IGF1 (Fig. 6). In 2102EP cells, SOX2 further binds canonical elements or SOX motifs (not bound by SOX17 in TCam-2), regulating additional pluripotency genes (GDF3, LEFTY2, SALL4, SOX2 and POU5F1) (Fig. 6).
- SOX2/POU5F1 (complex: SOX2, POU5F1) increases the expression of PRDM14 by transcriptional regulation.
  Evidence (PMID 31583686): Both SOX2 and SOX17 are able to partner with OCT4 and, as a consequence, recognize and bind specific binding motifs.6, 7 In human and mouse ESCs, SOX2/OCT4 bind to canonical motifs (CTTTGTCATGCAAAT-like), which are composite SOX (CATTGTC-like) and OCT (ATGCAAAT-like) motifs This way SOX17 and SOX2 regulate a common set of pluripotency and GC-related genes (PRDM14, DPPA4, TDGF1, NANOG, LIN28A, TRIM71, OTX2, PIM2) (Fig. 6). Additionally, in TCam-2 cells SOX17 binds to compressed motifs or SOX motifs (not bound by SOX2 in ECs), thereby regulating the PGC specifiers PRDM1 and TFAP2C, the GC-related genes NANOS3 and BMP7 and the cancer-related genes MYC and IGF1 (Fig. 6). In 2102EP cells, SOX2 further binds canonical elements or SOX motifs (not bound by SOX17 in TCam-2), regulating additional pluripotency genes (GDF3, LEFTY2, SALL4, SOX2 and POU5F1) (Fig. 6).